iCstr1115FB23 (BioModels MODEL2304270002): Carbapenem biosynthesis
Organism: Corynebacterium striatum
5 reactions and 4 genes.

1. Acyl Carrier Protein Synthase, EC 3.6.1.-
   CoA + H2O => 2 H+ + Pantetheine 4'-phosphate + Adenosine 3',5'-bisphosphate  (default)
   Genes: I6I72_RS06005 [I6I72_06005]
   KEGG R10747; MetaNetX MNXR95402

2. Glutamate 5-kinase, EC 2.7.2.11
   ATP + L-Glutamate => ADP + L-Glutamate 5-phosphate  (default)
   Genes: proB [I6I72_10640]
   Rhea 14877, 14878; KEGG R00239; MetaNetX MNXR100277

3. Glutamate-5-semialdehyde dehydrogenase, EC 1.2.1.41
   L-Glutamate 5-phosphate + H+ + NADPH => L-Glutamate 5-semialdehyde + NADP+ + Phosphate  (default)
   Genes: I6I72_RS10680 [I6I72_10680]
   Rhea 19541, 19542; KEGG R03313; MetaNetX MNXR99896

4. L-glutamate 5-semialdehyde dehydratase (spontaneous)
   L-Glutamate 5-semialdehyde => 1-Pyrroline-5-carboxylate + H2O + H+  (default)
   Genes: none (spontaneous)
   Rhea 28234, 28235; KEGG R03314; MetaNetX MNXR99897

5. Proline dehydrogenase, EC 1.5.-.-, 1.5.99.8
   FAD + L-Proline => 1-Pyrroline-5-carboxylate + FADH2 + 3 H+  (default)
   Genes: I6I72_RS08875 [I6I72_08875]
   Rhea 26124, 26125; KEGG R10507; MetaNetX MNXR103187